Type: peptide

Targets:
1. 5-HT1B receptor [HTR1B] (allosteric modulator, negative; pIC50 11.0; human; PMID 9774213)
2. 5-HT1D receptor [HTR1D] (allosteric modulator, negative; pIC50 12.0; human; PMID 9774213)

Ligand: 5-HT-moduline